Glypican 1 network
Source: NCI Pathway Interaction Database, through Pathway Commons. Organism: Homo sapiens.
Pathway Commons derived these pairs by rule from the database's reactions. Any PMIDs belong to those reactions, and may not test the pair.

Binary relations derived from the pathway's reactions:
copper(2+) affects GPC1, PRNP.
TGFB1 changes the state of SMAD2 [PMID 9335507, 9346908, 9865696, 10757800, 10934479, 11027280 and 6 more].
TGFBR1 changes the state of SMAD2 [PMID 8980228, 9136927, 9335507, 9346908, 9346966, 9865696 and 49 more].
TGFBR2 changes the state of SMAD2 [PMID 9335507, 9346908, 9865696, 10757800, 10934479, 11027280 and 4 more].
CRIPTO controls phosphorylation of BLK, FGR, FYN, HCK, LCK, LYN, SRC, YES1 [PMID 12649175].
GPC1 controls phosphorylation of BLK, FGR, FYN, HCK, LCK, LYN, SRC, YES1 [PMID 12649175]; SMAD2 [PMID 15249209].
Each of TGFB1, TGFB3, TGFBR2 controls phosphorylation of SMAD2 [PMID 9335507, 9346908, 9865696, 10757800, 10934479, 11027280 and 3 more].
TGFBR1 controls phosphorylation of SMAD2 [PMID 8980228, 9136927, 9335507, 9346908, 9346966, 9865696 and 48 more].
Each of GPC1, TGFB1, TGFB3, TGFBR1, TGFBR2 controls transport of SMAD2 [PMID 15249209].
GPC1 controls transport of the chemical spermine [PMID 12972423].
Found in complexes with one another: GPC1, TGFB1, TGFBR1, TGFBR2 [PMID 1333888, 7521335, 8051105, 8679613, 8774881, 8819159 and 15 more].
Found in complexes with one another: GPC1, TGFB3, TGFBR1, TGFBR2 [PMID 11752591, 11850637, 16289576].
Found in complexes with one another: FGF2, FGFR1, GPC1 [PMID 15689573].
Found in complexes with one another: FLT1, GPC1, VEGFA.
Found in complexes with one another: APP, GPC1.
Found in complexes with one another: CRIPTO, GPC1.
Found in complexes with one another: GPC1, LAMA1.
Found in complexes with one another: GPC1, NRG1.
Found in complexes with one another: GPC1, PLA2G2A.
Found in complexes with one another: GPC1, PRNP.
Found in complexes with one another: GPC1, SERPINC1.
Found in complexes with one another: GPC1, SLIT2.

Genes (26): APP, BLK, CRIPTO, FGF2, FGFR1, FGR, FLT1, FYN, GPC1, HCK, LAMA1, LCK, LYN, NRG1, PLA2G2A, PRNP, SERPINC1, SLIT2, SMAD2, SRC, TGFB1, TGFB3, TGFBR1, TGFBR2, VEGFA, YES1
Small molecules (2): copper(2+); spermine